enabled by YJL193W Scer
Organism: Saccharomyces cerevisiae S288C
Type: Gene Ontology causal activity model
Gene products: YJL193W

Activities:
1. activity of YJL193W [GO_REF:0000015]
   occurs in: cellular_component [GO_REF:0000015]
   part of: biological_process [GO_REF:0000015]